Iprodione degradation pathway (EAWAG Biocatalysis/Biodegradation Database)

Iprodione Pathway Map
Iprodione is a colorless, odorless crystal. It is a dicarboximide contact fungicide used to control a wide variety of crop diseases by inhibiting the germination of spores and the growth of the fungal mat (mycelium). The primary use of iprodione as soil treatment is for control of white rot disease (Sclerotium cepivorum) of onions. Its half-life in most soils is estimated to be 14 days. Studies on rats show that iprodione is slightly toxic by ingestion. Current evidence on the carcinogenicity of iprodione is inconclusive. The pathway is based on Athiel et al., 1995.
Organisms known to start this pathway: Arthrobacter sp. MA6.

Reactions in order from the starting compound:
1. Iprodione + OH- => 3,5-Dichlorophenylcarboximide + N-Isopropylcarbamate; catalysed by iprodione amidohydrolase (EC 3.5.1.-); rule bt0068: N,N-disubstituted Urea derivative to N-substituted Carbamate + primary Amine; reference: Athiel P, Alfizar, Mercadier C, Vega D, Bastide J, Davet P, Brunel B, Cleyet-Marel JC. Appl Environ Microbiol (1995) 61(9): 3216-20.
2. 3,5-Dichlorophenylcarboximide + OH- => (3,5-Dichlorophenylurea)acetate; catalysed by 3,5-dichlorophenylcarboximide hydrolase (EC 3.5.2.-); rule bt0430: tertiary Amide to Carboxylate + secondary Amine; reference: Athiel P, Alfizar, Mercadier C, Vega D, Bastide J, Davet P, Brunel B, Cleyet-Marel JC. Appl Environ Microbiol (1995) 61(9): 3216-20.
3. (3,5-Dichlorophenylurea)acetate + OH- => 3,5-Dichloroaniline + N-Carboxyglycine; catalysed by (3,5-dichlorophenylurea)acetate amidohydrolase (EC 3.5.1.-); rule bt0068: N,N-disubstituted Urea derivative to N-substituted Carbamate + primary Amine; reference: Athiel P, Alfizar, Mercadier C, Vega D, Bastide J, Davet P, Brunel B, Cleyet-Marel JC. Appl Environ Microbiol (1995) 61(9): 3216-20.

Text map:
                 Iprodione
           Arthrobacter sp. MA6
                     |
                     |
                     | iprodione
		     | amidohydrolase
                     |
                     v
       3,5-Dichlorophenylcarboximide + N-Isopropylcarbamate
                     |
                     |
		     | 3,5-dichlorophenylcarboximide
		     | hydrolase
                     |
                     v
       (3,5-Dichlorophenylurea)acetate
                     |
                     |
                     | (3,5-dichlorophenylurea)acetate
                     | amidohydrolase
                     |
                     v
 3,5-Dichloroaniline + N-Carboxyglycine